Pathway figure: The UDP-selective P2Y6 receptor controls orexigenic AgRP neurons and food intake regulation
Paper: The involvement of purinergic signalling in obesity. Geoffrey Burnstock, et al. Purinergic Signal. 2018 Jun;14(2):97-108. PMC5940632, F1
Text mining of the figure suggests these Homo sapiens genes: NPY, P2RY6, DEFA1, LDLRAP1, CGA

Caption: The UDP-selective P2Y6 receptor controls orexigenic AgRP neurons and food intake regulation. The central nervous system (CNS), in particular the arcuate nucleus of the hypothalamus (ARH), integrates neurohormonal signalling from the periphery, such as uridine 5′-diphosphate (UDP). The P2Y6 receptor, a member of the P2Y G protein-coupled receptor family, is highly expressed in the ARH, particularly in AgRP neurons. The P2Y6 receptor is selective for the nucleotide UDP, whose synthesis in the CNS depends on the salvage pathway, which is directly controlled by the peripheral supply of the precursor metabolite uridine, typically increased in obesity/diabetes. Pharmacological blocking of P2Y6 receptor activation in the CNS, with the selective P2Y6 receptor antagonist MRS 2578, inhibits feeding in mice (modified from [] and reproduced with permission from Elsevier)
